IMPA1, inositol(myo)-1(or 4)-monophosphatase 1 (Macaca mulatta)

Lipid-related gene in the LIPID MAPS Proteome Database (LMP014256). Gene ID 701959.

Alternate names: inositol(myo)-1(or 4)-monophosphatase 1;
Map Location: chromosome:8